Pathway figure: Canonical and noncanonical Wnt signaling pathways
Paper: Genetic Polymorphism in Extracellular Regulators of Wnt Signaling Pathway. Garima Sharma, et al. Biomed Res Int. 2015;2015:847529. PMC4402192, F1
Candidate Homo sapiens genes, from OCR of the figure and alias matching: LRP6, LRP5, APC, CP, RHO
